# MEC1

Organism: Saccharomyces cerevisiae S288C
Source: Gene Ontology annotations (SGD)

Targets (1):
- DNA2 (S000001207), bifunctional ATP-dependent DNA helicase/ssDNA endodeoxyribonuclease DNA2: target of protein kinase activity, genetic interaction, PMID 21841787

Regulator gene: S000000340, protein kinase MEC1
